Butanoate metabolism in an organism that the file does not name
Subsystem of OptFlux repository model iCyh755, a genome-scale metabolic model of an organism that the file does not name. It holds 2 reactions and 1 gene.
The model file names no subsystems; reactions are grouped by the subsystem or pathway that their identifiers have in BiGG, VMH, KEGG or MetaCyc, so a group may be only a fragment of its pathway.

reaction | equation | compartment | EC | gene rule | PMID
rxn02527 | NADH + H+ + Butanal ⇌ NAD + n-Butanol | cytosol | 1.1.1.- | Cyan8802_1475 | -
rxn02528 | H+ + NADPH + Butanal ⇌ NADP + n-Butanol | cytosol | 1.1.1.- | Cyan8802_1475 | -